RHEA:65468: 1-propanol + acetyl-CoA = propyl acetate + CoA

Left side:
- 1-propanol [propan-1-ol]: CHEBI:28831; formula C3H8O, charge 0; SMILES CCCO
- acetyl-CoA [acetyl-CoA(4−)]: CHEBI:57288; formula C23H34N7O17P3S, charge -4; SMILES CC(=O)SCCNC(=O)CCNC(=O)[C@H](O)C(C)(C)COP(=O)([O-])OP(=O)([O-])OC[C@H]1O[C@@H](n2cnc3c(N)ncnc32)[C@H](O)[C@@H]1OP(=O)([O-])[O-]
Right side:
- propyl acetate: CHEBI:40116; formula C5H10O2, charge 0; SMILES CCCOC(C)=O
- CoA [coenzyme A(4−)]: CHEBI:57287; formula C21H32N7O16P3S, charge -4; SMILES CC(C)(COP(=O)([O-])OP(=O)([O-])OC[C@H]1O[C@@H](n2cnc3c(N)ncnc32)[C@H](O)[C@@H]1OP(=O)([O-])[O-])[C@@H](O)C(=O)NCCC(=O)NCCS
Reaction SMILES (left to right): CCCO.CC(=O)SCCNC(=O)CCNC(=O)[C@H](O)C(C)(C)COP(=O)([O-])OP(=O)([O-])OC[C@H]1O[C@@H](N2C=NC3=C2N=CN=C3N)[C@H](O)[C@@H]1OP(=O)([O-])[O-]>>CCCOC(C)=O.CC(C)(COP(=O)([O-])OP(=O)([O-])OC[C@H]1O[C@@H](N2C=NC3=C2N=CN=C3N)[C@H](O)[C@@H]1OP(=O)([O-])[O-])[C@@H](O)C(=O)NCCC(=O)NCCS
Status: approved, chemically balanced.
Gene Ontology function: GO:0004026 alcohol O-acetyltransferase activity
Specific form of: an aliphatic alcohol + acetyl-CoA = an acetyl ester + CoA (RHEA:17229)

Literature: PMID:24661745, PMID:15955071
